Automatic matches of the figure's words to Homo sapiens gene names (unchecked): LDHA, LDHB, LDHC, ERCC8, CSH1, HSPA9, BRCA2, FANCD2, PSEN1, NT5C2, DLD, FAM3A, APRT, MFAP1, ATP8A2, PRKAA1, PRKAA2, PRKAB1, PRKAB2, PRKAG1, PRKAG2, PRKAG3, ATIC, IK, DYRK3

Caption: Schematic of the molecular mechanism of Cu‐induced NADH‐reductive stress leading to cuproptosis in neural cells. Mitochondrial Cu accumulation activates DLD through disulfate bond formation and promotes NADH generation. The excess NADH subsequently translocates to the cytosol following Cu‐induced mPTP opening, which drives NADH‐reductive stress. The cytosol NADH accumulation provokes the purine biosynthesis pathway and triggers massive ATP consumption, ultimately leading to neural cell death. This Cu‐NADH‐reductive stress‐mediated cell death can be suppressed by inhibition of DLD or mPTP, deletion of cytosolic NADH, disruption of purine biosynthesis, and activation of AMPK
Paper: NADH‐Reductive Stress Induced by Dihydrolipoamide Dehydrogenase Activation Contributes to Cuproptosis. Si‐Yi Zhang, et al. Adv Sci (Weinh). 2026 Feb;13(9). PMC12904017, S1
Pathway figure: The molecular mechanism of Cu‐induced NADH‐reductive stress leading to cuproptosis in neural cells
